SHMT2: innate immunity interactions
Curated in InnateDB. Organism: Homo sapiens.

ADRB2 interacts with SHMT2 (physical association). coimmunoprecipitation, epithelial cell, embryonic kidney cell line, PMID 23798571; affinity chromatography technology, PMID 23798571